# ZNF713 protein (gene ZNF713, UniProt A8SM77, BMDBP02510)

Organism: Bos taurus
Type: enzyme
General function: Involved in nucleic acid binding

## Associated metabolites
Zinc